Kinetic measurements of one enzymatic reaction
Stevia rebaudiana: Hexosyltransferases (EC 2.4.1), UGT76G1 (Q6VAB4). Source: Hydrophobic recognition allows the glycosyltransferase UGT76G1 to catalyze its substrate in two orientations (PMID 31324778).
  - forward direction

Reaction: UDPglucose + Rebaudioside E <-> UDP + Rebaudioside D (SABIO-RK)